Caption: Study initiated with the characterization of differentially expressed genes in colorectal cancer dataset and their transcriptional regulation. Important interactions and network patterns were identified from the CRC pathway and eventually functional enrichment was executed for key players in the disease progression.
Paper: An Integrative Approach for Mapping Differentially Expressed Genes and Network Components Using Novel Parameters to Elucidate Key Regulatory Genes in Colorectal Cancer. Manika Sehgal, et al. PLoS One. 2015;10(7):e0133901. PMC4519280, F1
Pathway figure: An Integrative Approach for Mapping Differentially Expressed Genes and Network Components Using Novel Parameters to Elucidate Key Regulatory Genes in Colorectal Cancer
